Juvenile hormone II
KEGG compound C04867
Also called: Methyl (2E,6E)-(10R,11S)-10,11-epoxy-3,7,11-trimethyltrideca-2,6-dienoate

[Properties]
Formula: C17H28O3
Exact mass: 280.2038
Mol weight: 280.4024

[Reactions]
Juvenile hormone II + H2O <=> Juvenile hormone II acid + Methanol (R04608, EC 3.1.1.59)

[Classification]
Lipids > FA  Fatty acyls > FA01 Fatty Acids and Conjugates > FA0107 Epoxy fatty acids

[Cross-references]
PubChem: 7422
ChEBI: 15581
LIPIDMAPS: LMFA01070020
PDB-CCD: JH2[PDBj]
NIKKAJI: J37.975A
